Pathway: coenzyme A biosynthesis
Organism: Staphylococcus epidermidis (strain ATCC 12228 / FDA PCI 1200)

Class: Cofactor biosynthesis

Sub-pathway: CoA from (R)-pantothenate
Step 1 of 5: Type II pantothenate kinase, gene coaW (SE_1728), UniProt Q8CRM3, EC 2.7.1.33
  (R)-pantothenate + ATP = (R)-4'-phosphopantothenate + ADP + H(+) [RHEA:16373]
  Location: Cytoplasm
  Evidence for the pathway: by sequence model
Step 4 of 5: Phosphopantetheine adenylyltransferase, gene coaD (SE_0824), UniProt Q8CSZ5, EC 2.7.7.3
  (R)-4'-phosphopantetheine + ATP + H(+) = 3'-dephospho-CoA + diphosphate [RHEA:19801]
  Cofactors: Mg(2+)
  Location: Cytoplasm
  Function: Reversibly transfers an adenylyl group from ATP to 4'-phosphopantetheine, yielding dephospho-CoA (dPCoA) and pyrophosphate.
  Evidence for the pathway: by sequence model
Step 5 of 5: Dephospho-CoA kinase, gene coaE (SE_1365), UniProt Q8CS70, EC 2.7.1.24
  3'-dephospho-CoA + ATP = ADP + CoA + H(+) [RHEA:18245]
  Location: Cytoplasm
  Function: Catalyzes the phosphorylation of the 3'-hydroxyl group of dephosphocoenzyme A to form coenzyme A.
  Evidence for the pathway: by sequence model
